One subsystem of Curated model of A. baumannii ATCC 19606 (BioModels MODEL2406250008), a genome-scale metabolic model of Acinetobacter baumannii ATCC 19606 = CIP 70.34 = JCM 6841: 1 reaction and 8 genes.

1. synthesis of pentadecenoyl-[acyl-carrier protein], EC 1.1.1.100, 1.3.1.9, 2.3.1.41, 2.3.1.180, 4.2.1.-
   Propanoyl-[acyl-carrier protein] + 6 Malonyl-[acyl-carrier protein] + 11 NADPH => 11 NADP+ + Pentadecenoyl-[acyl-carrier protein] + 6 CO2 + 6 Acyl-carrier protein  (cytoplasm)
   Genes: PROKKA_03462 and PROKKA_00604 and (PROKKA_03267 or PROKKA_02588 or PROKKA_02772 or PROKKA_00377) and PROKKA_00091 and PROKKA_02657

Subsystem: c15:1)